Protein: RBPJ (recombination signal binding protein for immunoglobulin kappa J region)
Species: Homo sapiens
Database: PhosphoSitePlus regulatory sites
Protein type: Cell development/differentiation; Transcription factor
UniProt: Q06330

Modified sites with a known effect (3):
- K175 ubiquitylation: SKKKQSLkNADLCIA | domain LAG1-DNAbind | process: chromatin organization, altered; transcription, induced | note: positively regulates Notch signaling | PMID 36129980
- K315 ubiquitylation: FQATPCPkEPNKEMI | domain BTD | function: molecular association, regulation | process: carcinogenesis, inhibited; transcription, induced; cell motility, inhibited | other binding: DNA (induced) | PMID 30254149
- T339 phosphorylation: STDKAEYtFYEGMGP | function: protein degradation; ubiquitination | PMID 22302987
